Organism: Homo sapiens

Ligands in cell-cell communication lists:
TCTN1 (Tectonic-1): listed by Cellinker (via LIANA)

Receptor: CC2D2A
Protein name: Coiled-coil and C2 domain-containing protein 2A